Caption: Isotopic exchange reaction pathway for the synthesis of 5-[18F]F-DOPA [].
Paper: 6-[18F]Fluoro-L-DOPA: A Well-Established Neurotracer with Expanding Application Spectrum and Strongly Improved Radiosyntheses. M. Pretze, et al. Biomed Res Int. 2014;2014:674063. PMC4058520, F2
Pathway figure: Isotopic exchange reaction pathway for the synthesis of 5-[18F]F-DOPA
